MNXR194903: Xaa-Pro aminopeptidase

Reaction: Pro-Gly-Phe-Ser-Pro-Phe-Arg + Arg-Pro = bradykinin + H2O
Not balanced or not checked.
Compounds:
- Pro-Gly-Phe-Ser-Pro-Phe-Arg (MNXM1137268; sabiorkM:31591)
- Arg-Pro (MNXM1368505; sabiorkM:26149), C11H21N5O3, charge 0, SMILES N=C(N)NCCCC(N)C(=O)N1CCCC1C(=O)O
- bradykinin (MNXM2505; chebi:132988), C50H75N15O11, charge 2, SMILES NC(=[NH2+])NCCC[C@H](NC(=O)[C@H](CC1=CC=CC=C1)NC(=O)[C@@H]1CCCN1C(=O)[C@H](CO)NC(=O)[C@H](CC1=CC=CC=C1)NC(=O)CNC(=O)[C@@H]1CCCN1C(=O)[C@@H]1CCCN1C(=O)[C@@H]([NH3+])CCCNC(N)=[NH2+])C(=O)[O-]
- H2O (WATER; mnx:WATER), H2O, charge 0, SMILES [H]O[H]
EC numbers: 3.4.11.9 (Xaa-Pro aminopeptidase)

The same reaction in each source database:
- SABIO-RK 15461: H2O + Bradykinin = Arg-Pro + Pro-Gly-Phe-Ser-Pro-Phe-Arg
